Possible Homo sapiens genes, matched automatically to the figure's text: NDUFA13, SOX2, EPCAM, WIF1, CTNNB1, CCND1
Possible Mus musculus genes, matched automatically to the figure's text: Sox2, Epcam, Wif1, Ctnnb1, Myc, Ccnd1

Caption: Schematic illustration of CRBP-1 inhibiting cancer stemness via regulating wnt/β-catenin signaling pathway in HCC. CRBP-1 induces the intracellular levels of RA, which activates RAR/RXR and transcriptionally promotes the expression of WIF1 via activating RAREs in its promoter region, thus downregulates the expression of β-catenin and its correlated genes, consequently suppress the cancer stemness properties leading to the inhibition of HCC tumorigenesis
Paper: Cellular retinol binding protein-1 inhibits cancer stemness via upregulating WIF1 to suppress Wnt/β-catenin pathway in hepatocellular carcinoma. Xiangye Liu, et al. BMC Cancer. 2021;21:1224. PMC8590789, F6
Pathway figure: Cellular retinol binding protein-1 inhibits cancer stemness via upregulating WIF1 to suppress Wnt/Beta-catenin pathway in hepatocellular carcinoma
